Organism: Lactobacillus rhamnosus GG
Source: RegPrecise 3
Regulator type: RNA regulatory element
Size: 2 genes in 1 operons
Method: comparative genomics reconstruction; positions are relative to the first gene's start codon

Regulated operons:
- hisS-aspS. Element: ACTAAGACCTGTGAC... at -438 (score 47.1). Genes: hisS (LGG_01562): Histidyl-tRNA synthetase (EC 6.1.1.21); aspS (LGG_01561): Aspartyl-tRNA synthetase (EC 6.1.1.12).

Regulon: T-box(Asp) regulon
Biological process: Amino acid metabolism
Effector: Asp-tRNA
Regulator family: RF00230
Regulog: T-box(Asp) - Lactobacillaceae
